Regulon: Phr regulon
Species: Thermococcus kodakaraensis KOD1
Database: RegPrecise 3
Biological process: Heat shock response
Regulator family: ArsR
Regulator locus tag: TK2291
Regulog: Phr - Thermococcales
Regulator type: Transcription factor
Regulation mode: repressor
Size: 16 genes in 14 operons
Method: comparative genomics reconstruction; positions are relative to the first gene's start codon

Regulated operons:
Operon pfdA-pfdB
  Sites: TTTAAATACCAAAAGTTATTTTA at -59 (score 5.2); TATTTTAACAATGGGTAAGAAAA at -43 (score 5.1)
  pfdA (TK1121): Prefoldin, alpha subunit
  pfdB (TK1122): Prefoldin, beta subunit
Operon cas2
  Site: GATAGTAACCAAACGTTACTAAA at -157 (score 5)
  cas2 (TK0445): CRISPR-associated protein Cas2
Operon PF1050
  Sites: TTTTCTTACCCATTGTTAAAATA at -84 (score 5.1); TAAAATAACTTTTGGTATTTAAA at -68 (score 5.2)
  PF1050 (TK1120): Conserved hypothetical protein
Operon PF0239
  Site: TTTAGTTACAATTTTTTATTAAA at -45 (score 5.9)
  PF0239 (TK2131): Conserved hypothetical protein
Operon PF0015-PF0014
  Site: TTTAATAACCTTTGGAAACTAAA at -42 (score 6.2)
  PF0015 (TK1896): Predicted chaperone
  PF0014 (TK1897): Conserved hypothetical protein
Operon PF0624
  Site: TTTATATACTCAAGGTTACTAAA at -56 (score 5.9)
  PF0624 (TK0750): Conserved hypothetical protein
Operon impD
  Site: TTTATTAACCTAACGTTACTTAA at -93 (score 5.6)
  impD (TK1186): Inosine monophosphate dehydrogenase
Operon tip49
  Site: TTTAGTAACCTTCGGTATTCTAA at -42 (score 5)
  tip49 (TK1199): TBP-interacting protein TIP49
Operon vat
  Sites: TTTGGTAACCTCACTTAAGAAAA at -91 (score 4.7); TTTAGTAACTTACGGTAACCAAA at -41 (score 5.8)
  vat (TK1157): ATPase, AAA+ family
Operon hsp20
  Sites: TTTGGTAACTTTCGGAGAGAAAA at -73 (score 4.9); TTTAATAACAATTGGTGAGAAAA at -32 (score 6)
  hsp20 (TK1155): Small heat shock protein 20
Operon phr
  Site: TTTACTAACTTTGGGTTAGGGAA at -37 (score 5.3)
  phr (TK2291): Heat shock response regulator Phr, ArsR family
Operon PF1488
  Site: TTTACTAACCTTTGGTGATGAAA at -23 (score 5.9)
  PF1488 (TK2294): Conserved hypothetical protein
Operon PF1291
  Site: TTTATTTTCTTCAGGTAAGAAAA at -38 (score 5.4)
  PF1291 (TK1492): Putative metallophosphoesterase
Operon PF1042
  Site: TTTAAATACAAAATGTTATTAAA at -53 (score 6.1)
  PF1042 (TK1097): Conserved hypothetical protein (Have distant homology to the Chromosome partition protein Smc)
